Reaction: Acyl-CoA + 1-Alkyl-2-acetyl-sn-glycerol <-> Coenzyme A + 1-O-Alkyl-2-acetyl-3-acyl-sn-glycerol (SABIO-RK)
Pathways: Ether lipid metabolism
KEGG Reaction: R04363